Curated chemical-gene interactions, Comparative Toxicogenomics Database
Organism: Magallana gigas

The compound results in decreased activity of protein:
- ACHE (PMID 19449386)

Interactions in context:
- [the compound co-treated with metolachlor co-treated with Carbofuran] results in decreased expression of EEF1A1 mRNA (PMID 21075942)
- [the compound co-treated with metolachlor co-treated with Carbofuran] affects the expression of EEF1D mRNA (PMID 21075942)
- [the compound co-treated with metolachlor co-treated with Carbofuran] results in increased expression of EEF1GAMMA mRNA (PMID 21075942)
- [the compound co-treated with metolachlor co-treated with Carbofuran] results in decreased expression of ENO mRNA (PMID 21075942)
- [the compound co-treated with metolachlor co-treated with Carbofuran] results in decreased expression of FTH1 mRNA (PMID 21075942)
- [the compound co-treated with metolachlor co-treated with Carbofuran] results in decreased expression of ND2 mRNA (PMID 21075942)
- [the compound co-treated with metolachlor co-treated with Carbofuran] affects the expression of ND4 mRNA (PMID 21075942)
- [the compound co-treated with metolachlor co-treated with Carbofuran] affects the expression of ND5 mRNA (PMID 21075942)
- [the compound co-treated with metolachlor co-treated with Carbofuran] results in decreased expression of ND6 mRNA (PMID 21075942)
- [the compound co-treated with metolachlor co-treated with Carbofuran] affects the expression of RPL13 mRNA (PMID 21075942)
- [the compound co-treated with metolachlor co-treated with Carbofuran] results in decreased expression of RPL18 mRNA (PMID 21075942)
- [the compound co-treated with metolachlor co-treated with Carbofuran] results in increased expression of RPL19 mRNA (PMID 21075942)
- [the compound co-treated with metolachlor co-treated with Carbofuran] results in increased expression of RPL22 mRNA (PMID 21075942)
- [the compound co-treated with metolachlor co-treated with Carbofuran] affects the expression of RPL3 mRNA (PMID 21075942)
- [the compound co-treated with metolachlor co-treated with Carbofuran] results in decreased expression of RPL30 mRNA (PMID 21075942)
- [the compound co-treated with metolachlor co-treated with Carbofuran] results in decreased expression of RPL31 mRNA (PMID 21075942)
- [the compound co-treated with metolachlor co-treated with Carbofuran] results in decreased expression of RPL34 mRNA (PMID 21075942)
- [the compound co-treated with metolachlor co-treated with Carbofuran] results in decreased expression of RPL35 mRNA (PMID 21075942)
- [the compound co-treated with metolachlor co-treated with Carbofuran] affects the expression of RPL7 mRNA (PMID 21075942)
- [the compound co-treated with metolachlor co-treated with Carbofuran] results in decreased expression of RPL9 mRNA (PMID 21075942)
- [the compound co-treated with metolachlor co-treated with Carbofuran] results in increased expression of RPS11 mRNA (PMID 21075942)
- [the compound co-treated with metolachlor co-treated with Carbofuran] affects the expression of RPS14 mRNA (PMID 21075942)
- [the compound co-treated with metolachlor co-treated with Carbofuran] results in increased expression of RPS19 mRNA (PMID 21075942)
- [the compound co-treated with metolachlor co-treated with Carbofuran] results in increased expression of RPS2 mRNA (PMID 21075942)
- [the compound co-treated with metolachlor co-treated with Carbofuran] results in increased expression of RPS26 mRNA (PMID 21075942)
- [the compound co-treated with metolachlor co-treated with Carbofuran] affects the expression of RPS3 mRNA (PMID 21075942)
- [the compound co-treated with metolachlor co-treated with Carbofuran] results in increased expression of RPS4 mRNA (PMID 21075942)
- [the compound co-treated with metolachlor co-treated with Carbofuran] results in increased expression of RPS6 mRNA (PMID 21075942)
- [the compound co-treated with metolachlor co-treated with Carbofuran] results in decreased expression of SOD2 mRNA (PMID 21075942)
- [the compound co-treated with metolachlor co-treated with Carbofuran] results in increased expression of TPM1 mRNA (PMID 21075942)
- [the compound co-treated with metolachlor co-treated with Carbofuran] results in decreased expression of TRD mRNA (PMID 21075942)
- [the compound co-treated with metolachlor co-treated with Carbofuran] results in decreased expression of TRIM2 mRNA (PMID 21075942)
- [the compound co-treated with metolachlor co-treated with Carbofuran] results in decreased expression of TUBB mRNA (PMID 21075942)

Compound: Hexachlorocyclohexane (MeSH D001556)
